(R)-pantothenate biosynthesis in Teredinibacter turnerae (strain ATCC 39867 / T7901)

Class: Cofactor biosynthesis

Sub-pathway: beta-alanine from L-aspartate
Step 1 of 1: Aspartate 1-decarboxylase, gene panD (TERTU_0556), UniProt C5BN52, EC 4.1.1.11
  L-aspartate + H(+) = beta-alanine + CO2 [RHEA:19497]
  Cofactors: pyruvate
  Location: Cytoplasm
  Function: Catalyzes the pyruvoyl-dependent decarboxylation of aspartate to produce beta-alanine.
  Evidence for the pathway: by sequence model

Sub-pathway: (R)-pantothenate from (R)-pantoate and beta-alanine
Step 1 of 1: Pantothenate synthetase, gene panC (TERTU_0555), UniProt C5BN51, EC 6.3.2.1
  (R)-pantoate + beta-alanine + ATP = (R)-pantothenate + AMP + diphosphate + H(+) [RHEA:10912]
  Location: Cytoplasm
  Function: Catalyzes the condensation of pantoate with beta-alanine in an ATP-dependent reaction via a pantoyl-adenylate intermediate.
  Evidence for the pathway: by sequence model
